SPEN: innate immunity interactions
Curated in InnateDB. Organism: Homo sapiens.

- BMI1 physically associates with SPEN (physical association). coimmunoprecipitation, epithelial cell, prostate gland, PMID 24457600